Mir9-1 (MGI:MGI:2676911)
GO-CAM causal activity model. Organism: Mus musculus.

Annotated activities:
- Mir9-1 has mRNA 3'-UTR binding [PMID 32109384]
- Mir9-1 has mRNA base-pairing post-transcriptional repressor activity [PMID 32109384]
- Mir9-1 acts causally upstream of or within regulation of neuron differentiation [PMID 18842901]
- Mir9-1 acts causally upstream of or within regulation of gene expression [PMID 18842901]
- Mir9-1 acts causally upstream of or within miRNA-mediated gene silencing by inhibition of translation (occurs in heart; input Rbfox2) [PMID 32109384]
- Mir9-1 acts causally upstream of or within cellular hyperosmotic salinity response [PMID 17028171]
- Mir9-1 acts causally upstream of or within long-term synaptic potentiation [PMID 25858512]
- Mir9-1 acts causally upstream of or within cellular response to leukemia inhibitory factor [PMID 20439489]
- Mir9-1 acts causally upstream of or within interneuron axon guidance [PMID 25937343]
- Mir9-1 acts causally upstream of or within miRNA-mediated gene silencing by inhibition of translation (input Rbfox2) [PMID 32109384]
- Mir9-1 acts causally upstream of or within cellular response to ethanol [PMID 19091803]
- Mir9-1 acts causally upstream of or within olfactory bulb interneuron differentiation [PMID 25937343]